RHEA:15129: (S)-limonene 3-monooxygenase

Enzyme classification: EC 1.14.14.99, (S)-limonene 3-monooxygenase
Equation: (4S)-limonene + reduced [NADPH--hemoprotein reductase] + O2 = (1S,6R)-isopiperitenol + oxidized [NADPH--hemoprotein reductase] + H2O + H(+)
Left side:
- (4S)-limonene: CHEBI:15383; formula C10H16, charge 0; SMILES C=C(C)[C@@H]1CC=C(C)CC1
- reduced [NADPH--hemoprotein reductase]: GENERIC:11964; reactive part FMNH2 (CHEBI:57618)
- O2 [dioxygen]: CHEBI:15379; formula O2, charge 0; SMILES O=O
Right side:
- (1S,6R)-isopiperitenol [(−)-trans-isopiperitenol]: CHEBI:15406; formula C10H16O, charge 0; SMILES C=C(C)[C@H]1CCC(C)=C[C@@H]1O
- oxidized [NADPH--hemoprotein reductase]: GENERIC:11965; reactive part FMN (CHEBI:58210)
- H2O [water]: CHEBI:15377; formula H2O, charge 0; SMILES O
- H(+) [hydron]: CHEBI:15378; formula H, charge 1; SMILES [H+]
Reaction SMILES (left to right): [H][C@@]1(C(=C)C)CC=C(C)CC1.CC1=C(C)C=C2C(=C1)NC1=C(NC(=O)NC1=O)N2C[C@H](O)[C@H](O)[C@H](O)COP(=O)([O-])[O-].O=O>>C=C(C)[C@H]1CCC(C)=C[C@@H]1O.CC1=C(C)C=C2C(=C1)/N=C1/C(=O)[N-]C(=O)N=C1N2C[C@H](O)[C@H](O)[C@H](O)COP(=O)([O-])[O-].[H]O[H].[H+]
Status: approved, chemically balanced.
Gene Ontology function: GO:0018674 (S)-limonene 3-monooxygenase activity
Cross-references: MetaCyc --LIMONENE-3-MONOOXYGENASE-RXN; KEGG R02469

Enzymes curated in Swiss-Prot (4 proteins, 3 organisms):
- Mentha gracilis (Gingermint): CYP71D95, Cytochrome P450 71D95 (Q6WKY9; experimental; PMID:14599518)
- Mentha piperita (Peppermint) (Mentha aquatica x Mentha spicata): CYP71D15, Cytochrome P450 71D15 (Q9XHE6; experimental; PMID:10415126, PMID:11368174); CYP71D13, Cytochrome P450 71D13 (Q9XHE7; experimental; PMID:10415126, PMID:11368174)
- Mentha spicata (Spearmint): CYP71D95, Cytochrome P450 71D95 (Q6IV13; experimental; PMID:15200648)

Literature: PMID:10415126, PMID:2297225, PMID:11368174
